# bouquet formation protein 3
KEGG ortholog K29260
Symbol: BQT3
